ACSL4: innate immunity interactions
Curated in InnateDB. Organism: Homo sapiens.

APP physically associates with ACSL4 (physical association). protein array, PMID 21832049